Left side:
- L-glutamate [L-glutamate(1−)] (outside): CHEBI:29985; formula C5H8NO4, charge -1; SMILES [NH3+][C@@H](CCC(=O)[O-])C(=O)[O-]
Right side:
- L-glutamate [L-glutamate(1−)] (inside): CHEBI:29985; formula C5H8NO4, charge -1; SMILES [NH3+][C@@H](CCC(=O)[O-])C(=O)[O-]
Reaction SMILES (left to right): [NH3+][C@@H](CCC(=O)[O-])C(=O)[O-]>>[NH3+][C@@H](CCC(=O)[O-])C(=O)[O-]
Status: approved, transport across a membrane, chemically balanced.

Enzymes curated in Swiss-Prot (83 proteins, 18 organisms):
- Deinococcus radiodurans (strain ATCC 13939 / DSM 20539 / JCM 16871 / CCUG 27074 / LMG 4051 / NBRC 15346 / NCIMB 9279 / VKM B-1422 / R1): slpA, Outer membrane protein SlpA (Q9RRB6; experimental; PMID:35577074)
- Drosophila melanogaster (Fruit fly): dmGlut, Dietary and metabolic glutamate transporter (Q9VKC9; experimental; PMID:21728998)
- Homo sapiens (Human): KCNK1, Potassium channel subfamily K member 1 (O00180; by similarity); BEST1, Bestrophin-1 (O76090; by similarity); KCNK2, Potassium channel subfamily K member 2 (O95069; by similarity); SLC25A14, Brain mitochondrial carrier protein 1 (O95258; experimental; PMID:31356773); VDAC1, Non-selective voltage-gated ion channel VDAC1 (P21796; by similarity); LRRC8A, Volume-regulated anion channel subunit LRRC8A (Q8IWT6; curator inference; PMID:28193731); SLC38A6, Solute carrier family 38 member 6 (Q8IZM9; by similarity); SLC17A8, Vesicular glutamate transporter 3 (Q8NDX2; experimental; PMID:12151341); BEST2, Bestrophin-2a (Q8NFU1; experimental; PMID:36289327); PANX1, Pannexin-1 (Q96RD7; by similarity); TTYH2, Protein tweety homolog 2 (Q9BSA4; physiological direction right-to-left; by similarity); TTYH3, Protein tweety homolog 3 (Q9C0H2; physiological direction right-to-left; by similarity); TTYH1, Protein tweety homolog 1 (Q9H313; physiological direction right-to-left; by similarity); SLC38A10, Solute carrier family 38 member 10 (Q9HBR0; physiological direction left-to-right and right-to-left; by similarity); SLC17A5, Sialin (Q9NRA2; physiological direction left-to-right; experimental; PMID:21781115, PMID:22778404); SLC17A7, Vesicular glutamate transporter 1 (Q9P2U7; by similarity); SLC17A6, Vesicular glutamate transporter 2 (Q9P2U8; experimental; PMID:11698620)
- Mus musculus (Mouse): Slc38a6, Solute carrier family 38 member 6 (G3UVW3; experimental; PMID:33503881); Kcnk1, Potassium channel subfamily K member 1 (O08581; experimental; PMID:24496152); Best1, Bestrophin-1 (O88870; experimental; PMID:23021213, PMID:29121962); Kcnk2, Potassium channel subfamily K member 2 (P97438; experimental; PMID:24496152); Ttyh2, Protein tweety homolog 2 (Q3TH73; physiological direction right-to-left; experimental; PMID:31138989); Slc17a7, Vesicular glutamate transporter 1 (Q3TXX4; experimental; PMID:25433636, PMID:29642010); Slc38a10, Solute carrier family 38 member 10 (Q5I012; physiological direction left-to-right and right-to-left; experimental; PMID:28593130, PMID:35450293); Vdac1, Non-selective voltage-gated ion channel VDAC1 (Q60932; by similarity); Ttyh3, Protein tweety homolog 3 (Q6P5F7; physiological direction right-to-left; experimental; PMID:31138989); Lrrc8a, Volume-regulated anion channel subunit LRRC8A (Q80WG5; by similarity); Slc17a8, Vesicular glutamate transporter 3 (Q8BFU8; experimental; PMID:12384506, PMID:18080752); Best2, Bestrophin-2 (Q8BGM5; by similarity); Slc17a6, Vesicular glutamate transporter 2 (Q8BLE7; experimental; PMID:11432869); Slc17a5, Sialin (Q8BN82; physiological direction left-to-right; experimental; PMID:18695252); Ttyh1, Protein tweety homolog 1 (Q9D3A9; physiological direction right-to-left; experimental; PMID:31138989); Panx1, Pannexin-1 (Q9JIP4; experimental; PMID:22311122); Slc25a14, Brain mitochondrial carrier protein 1 (Q9Z2B2; by similarity)
- Ovis aries (Sheep): VDAC1, Non-selective voltage-gated ion channel VDAC1 (A0A6P7EFR0; experimental; PMID:15254371); SLC17A5, Sialin (Q9MZD1; physiological direction left-to-right; by similarity)
- Rattus norvegicus (Rat): Slc38a10, Solute carrier family 38 member 10 (E9PT23; physiological direction left-to-right and right-to-left; by similarity); Ttyh1, Protein tweety homolog 1 (P0C5X8; physiological direction right-to-left; by similarity); Panx1, Pannexin-1 (P60570; by similarity); Lrrc8a, Volume-regulated anion channel subunit LRRC8A (Q4V8I7; by similarity); Slc17a5, Sialin (Q5Q0U0; physiological direction left-to-right; by similarity); Slc17a7, Vesicular glutamate transporter 1 (Q62634; experimental; PMID:10938000, PMID:11698619, PMID:18080752, PMID:19169251, PMID:29642010); Slc38a6, Solute carrier family 38 member 6 (Q6WWW3; by similarity); Slc17a8, Vesicular glutamate transporter 3 (Q7TSF2; experimental; PMID:12097496, PMID:12388773, PMID:27133463); Kcnk2, Potassium channel subfamily K member 2 (Q920B6; experimental; PMID:23021213); Slc17a6, Vesicular glutamate transporter 2 (Q9JI12; experimental; PMID:11502256, PMID:11551935, PMID:11698619, PMID:17046815, PMID:27133463, PMID:29642010, PMID:32439795, PMID:18080752); Vdac1, Non-selective voltage-gated ion channel VDAC1 (Q9Z2L0; by similarity); Kcnk1, Potassium channel subfamily K member 1 (Q9Z2T2; by similarity)
- Ancylobacter novellus (strain ATCC 8093 / DSM 506 / JCM 20403 / CCM 1077 / IAM 12100 / NBRC 12443 / NCIMB 10456) (Starkeya novella): yddG, Aromatic amino acid exporter YddG (D7A5Q8; curator inference; PMID:27281193)
- Arabidopsis thaliana (Mouse-ear cress): CAT5, Cationic amino acid transporter 5 (O64759; physiological direction left-to-right; curator inference; PMID:15377779); CAT1, Cationic amino acid transporter 1 (Q84MA5; physiological direction left-to-right; curator inference; PMID:15377779, PMID:8618839); CAT2, Cationic amino acid transporter 2, vacuolar (Q9ASS7; physiological direction left-to-right; curator inference; PMID:24709150)
- Bos taurus (Bovine): SLC17A7, Vesicular glutamate transporter 1 (A4FV52; by similarity); SLC17A6, Vesicular glutamate transporter 2 (A6QLI1; by similarity); BEST2, Bestrophin-2 (E1BF86; by similarity); VDAC1, Non-selective voltage-gated ion channel VDAC1 (P45879; by similarity); KCNK1, Potassium channel subfamily K member 1 (Q0P5A0; by similarity); TTYH1, Protein tweety homolog 1 (Q2KJ98; physiological direction right-to-left; by similarity)
- Cavia porcellus (Guinea pig): KCNK1, Potassium channel subfamily K member 1 (Q8R454; by similarity)
- Danio rerio (Zebrafish) (Brachydanio rerio): slc17a8, Vesicular glutamate transporter 3 (Q1L8X9; by similarity); ttyh3b, Protein tweety homolog 3 (Q32LT7; physiological direction right-to-left; by similarity); slc17a6a, Vesicular glutamate transporter 2.2 (Q5W8I7; by similarity); slc17a6b, Vesicular glutamate transporter 2.1 (Q5W8I8; by similarity)
- Escherichia coli (strain K12): yddG, Aromatic amino acid exporter YddG (P46136; curator inference; PMID:27281193)
- Macaca fascicularis (Crab-eating macaque) (Cynomolgus monkey): BEST1, Bestrophin-1 (Q6UY87; by similarity); TTYH1, Protein tweety homolog 1 (Q9MZZ8; physiological direction right-to-left; by similarity)
- Oryctolagus cuniculus (Rabbit): KCNK1, Potassium channel subfamily K member 1 (Q5UE96; by similarity); VDAC1, Non-selective voltage-gated ion channel VDAC1 (Q9TT15; by similarity)
- Pongo abelii (Sumatran orangutan) (Pongo pygmaeus abelii): SLC38A10, Solute carrier family 38 member 10 (Q5RC98; physiological direction left-to-right and right-to-left; by similarity); KCNK1, Potassium channel subfamily K member 1 (Q5RD07; by similarity); PANX1, Pannexin-1 (Q5REE3; by similarity)
- Sus scrofa (Pig): BEST1, Bestrophin-1 (Q8WMR7; by similarity); VDAC1, Non-selective voltage-gated ion channel VDAC1 (Q9MZ16; by similarity)
- Xenopus laevis (African clawed frog): ttyh1-a, Protein tweety homolog 1-A (Q6AX57; physiological direction right-to-left; by similarity); ttyh1-b, Protein tweety homolog 1-B (Q6GM04; physiological direction right-to-left; by similarity); ttyh3, Protein tweety homolog 3 (Q6GPA5; physiological direction right-to-left; by similarity); slc17a7, Vesicular glutamate transporter 1 (Q6INC8; by similarity); ttyh2, Protein tweety homolog 2 (Q7ZWN9; physiological direction right-to-left; by similarity)
- Xenopus tropicalis (Western clawed frog) (Silurana tropicalis): slc17a7, Vesicular glutamate transporter 1 (Q05B21; by similarity); ttyh1, Protein tweety homolog 1 (Q0V9V9; physiological direction right-to-left; by similarity); ttyh2, Protein tweety homolog 2 (Q6P1U2; physiological direction right-to-left; by similarity)

Literature: PMID:27133463, PMID:28193731, PMID:29642010, PMID:21781115, PMID:28833202

These participants make up RHEA:66336: L-glutamate(out) = L-glutamate(in)
Cross-references: Reactome R-HSA-210439.2; Reactome R-HSA-212658.5
